MNXR155000: Transport of 3-Hydroxy Trans7, 10-Hexadecadienoylcoa from Mitochondria into Cytosol

Reaction: 3-Hydroxy Trans7,10-Hexadecadienoyl Coenzyme A [side 1] = 3-Hydroxy Trans7,10-Hexadecadienoyl Coenzyme A [side 2]
Mass and charge balanced. Transport between compartments.
Compounds:
- 3-Hydroxy Trans7,10-Hexadecadienoyl Coenzyme A (MNXM744445; biggM:3thexddcoa), C37H58N7O18P3S, charge -4, SMILES CCCCC/C=C/CC=CCCCC(O)CC(=O)SCCNC(=O)CCNC(=O)[C@H](O)C(C)(C)COP(=O)([O-])OP(=O)([O-])OC[C@H]1O[C@@H](N2C=NC3=C2N=CN=C3N)[C@H](O)[C@@H]1OP(=O)([O-])[O-]

The same reaction in each source database:
- BiGG C162ACBP (Transport of 3-Hydroxy Trans7, 10-Hexadecadienoylcoa from Mitochondria into Cytosol): 3-Hydroxy Trans7,10-Hexadecadienoyl Coenzyme A [cytosol] = 3-Hydroxy Trans7,10-Hexadecadienoyl Coenzyme A [mitochondrion]
